Bromodomain
Organism: Homo sapiens
Source: UniProt keyword, keyword

Members (43):
1. ASH1L, ATAD2, ATAD2B, BAZ1A, BAZ1B, BAZ2A, BAZ2B, BPTF, BRD1, BRD10, BRD2, BRD3, BRD4, BRD7, BRD8, BRD9, BRDT, BRPF1, BRPF3, BRWD1, BRWD3, CECR2, CREBBP, EP300, KAT2A, KAT2B, KMT2A, KMT2B, PBRM1, PHIP, SMARCA2, SMARCA4, SP110, SP140, SP140L, TAF1, TAF1L, TRIM24, TRIM28, TRIM33, TRIM66, ZMYND11, ZMYND8